Organisms with evidence: Chelidonium majus, Coptis chinensis, Coptis japonica, Coptis teeta, Papaver somniferum
Source: PlantCyc 17.0

Reactions in order:
1. dioxygen + (S)-reticuline => H+ + hydrogen peroxide + (S)-scoulerine (EC 1.21.3.3)
   enzyme: reticuline oxidase [Papaver somniferum], encoded by BBE1; evidence: PMID 8972604. Note: In Papaver somniferum (opium poppy) and related species, (S)-reticuline serves as a branch-point intermediate in the biosynthesis of numerous isoquinoline alkaloids. The berberine bridge enzyme (BBE) catalyzes the stereospecific conversion of the N-methyl moiety of (S)-reticuline into the berberine bridge carbon of (S)-scoulerine. The Papaver somniferum genome contains three copies of BBE genes. However, two of them contain frame shift mutations. The bbe1 gene appears to be the only one that is expressed in plants and cultured cells. The gene is expressed in roots and stems of mature plants and in seedlings within 3 d after germination. Rapid and transient BBE mRNA accumulation occurred after treatment with a fungal elicitor or with methyl jasmonate. Sequence analysis suggests that the enzyme binds an FAD cofactor at a histidine residue. The putative flavin-binding consensus sequence for a covalently flavinylated His is found near the N terminus.
   enzyme: berberine bridge enzyme [Eschscholzia californica], encoded by BBE; evidence: PMID 19570558, 1946465. Note: A berberine bridge enzyme has been purified from Eschscholzia californica, and the corresponding cDNA cloned. The enzyme is stereo-specific. Only (S)-reticuline, not (R)-reticuline, can be accepted as a substrate. The enzyme catalyzes the oxidation of stereospecific oxidation and carbon–carbon bond formation of (S)-reticuline to (S)-scoulerine. In addition the enzyme can further oxidize (S)-scoulerine to the deeply red protoberberine alkaloid dehydroscoulerine at a much lower rate of conversion,.
   enzyme: berberine bridge enzyme [Thalictrum flavum], encoded by BBE; evidence: PMID 15722473. Note: A cDNA clone was isolated from cell suspension cultures of Thalictrum flavum and recombinantly expressed and functionally characterized. The enzyme catalyzed the conversion of (S)-reticuline to S-scoulerine and a further oxidation to dehydroscoulerine.
   enzyme: (S)-reticuline:oxygen oxidoreductase [Berberis beaniana], gene not recorded (protein berberine bridge enzyme); inhibited by o-phenanthroline, diethyldithiocarbamate, berberine, jatrorrhizine, (S)-norreticuline, EDTA, (S)-scoulerine, (S)-coreximine; located in vacuole; evidence: PMID 12430014, 11722125, 1946465. Note: Immunocytological localization of berberine bridge enzyme (BBE) from different Berberis species, Papaver somniferum and E. californica indicates the enzyme is compartmented within distinct vesicles. The vesicles are most likely originated from ER and are finally fused with the central vacuole. Studies in opium poppy (Papaver somniferum) suggest that the enzyme is active only prior to its entry into the vacuole since the vacuolar pH is below the functional range for BBE. The cDNA of BBE was cloned from E. californica.
2. (S)-scoulerine + dioxygen + a reduced [NADPH-hemoprotein reductase] => (S)-cheilanthifoline + H2O + an oxidized [NADPH-hemoprotein reductase] (EC 1.14.19.65)
   enzyme: (S)-chelanthifoline synthase [Eschscholzia californica], encoded by CYP719A5 + CYP719A5. Note: (S)-stylopine is derived from (S)-scoulerine in two steps, where two methylenedioxy groups are formed. The methylenedioxy group in ring D (9,10-position) is formed before the methylenedioxy bridge in ring A (2,3-position) of (S)-scoulerine, thus releases (S)-cheilanthifoline as the intermediate. Nandinine, otherwise, is not found to be an intermediate. The enzymes catalyzing the two consecutive reactions were detected in the microsomal fractions of Eschscholtzia californica cell cultures. Both (S)-chelanthifoline synthase and (S)-stylopine synthase are cytochrome P-450 monooxygenases requiring NADPH and molecular oxygen. NADH cannot substitute NADPH. Simultaneous addition of NADH, FAD or FMN together with NADPH had a synergetic effect on enzyme activity.
   enzyme: (S)- cheilanthifoline synthase [Argemone mexicana], encoded by CYP719A14; evidence: PMID 21094631. Note: Utilizing an EST dataset obtained from roots of Argemone mexicana and querying the dataset with CYP719A homologs two Cytochrome P450-dependent enzymes, i.e. CYP719A13 and CYP719A14 were identified as enzymes involved in the biosynthesis of alkaloids in this plant. The cDNA of CYP719A14 was heterologously expressed in Spodoptera frugiperda Sf9 cells, partially purified and characterized with respect to catalytic and physico-chemical properties. It could be demonstrated that CYP719A14 acted as a (S)- cheilanthifoline synthase catalyzing the formation of the methylenedioxy bridge in (S)-scoulerine to yield (S)-cheilanthifoline in the sanguinarine biosynthetic pathway. CYP719A14 was highly expressed in mature roots and slightly less in stems and leaves of Argemone mexicana.
3. (S)-cheilanthifoline + dioxygen + a reduced [NADPH-hemoprotein reductase] => (S)-stylopine + H2O + an oxidized [NADPH-hemoprotein reductase] (EC 1.14.19.64)
   enzyme: stylopine synthase [Eschscholzia californica], encoded by CYP719A3, CYP719A2; evidence: PMID 17250743. Note: Two cDNAs have been isolated from Eschscholzia californica, CYP719A2 and CYP719A3. Enzyme assay of the two recombinant proteins indicated that both have comparable stylopine synthase activities converting (R,S)-cheilanthifoline to stylopine. Neither CYP719A2 nor CYP719A3 have chelanthifoline synthase activity converting (S)-scoulerine to chelanthifoline. However CYP719A3 was able to use (S)-scoulerine as a substrate in producing another product, nandinine. Both genes are highly expressed in roots, comparing to leaves and stems. The expression level of CYP719A3 in roots is about four times higher than that of CYP719A2.
   enzyme: (S)-stylopine synthase [Argemone mexicana], encoded by CYP719A13; evidence: PMID 21094631. Note: Utilizing an EST dataset obtained from roots of Argemone mexicana and querying the dataset with CYP719A homologs, two cytochrome P450 enzymes (CYP719A13 and CYP719A14) were identified as potential enzymes involved in the biosynthesis of alkaloids in this plant. The cDNA of CYP719A13 was heterologously expressed in Spodoptera frugiperda Sf9 cells, partially purified and characterized with respect to its catalytic and physico-chemical properties. It could be demonstrated that CYP719A13 acts as a benzylisoquinoline synthase. In addition, the enzyme exhibited multiple enzyme activities towards the formation of the methylenedioxy bridges in (S)-cheilanthifoline, (S)-scoulerine and (S)-tetrahydrocolumbamine, yielding (S)-stylopine, (S)-nandinine and (S)-canadine, respectively. CYP719A13 was highly expressed in mature roots and slightly less in stems and leaves of Argemone mexicana. At least in that plant, CYP719A13 appears to be involved in the biosynthetic pathways of both sanguinarine and berberine.
   enzyme: (S)-stylopine synthase [Eschscholzia californica], gene not recorded. Note: (S)-stylopine is derived from (S)-scoulerine in two steps, where two methylenedioxy groups are formed. The methylenedioxy group in ring D (9,10-position) is formed before the methylenedioxy bridge in ring A (2,3-position) of (S)-scoulerine, thus releases (S)-cheilanthifoline as the intermediate. Nandinine, otherwise, is not found to be an intermediate. The enzymes catalyzing the two consecutive reactions were detected in the microsomal fractions of Eschscholtzia californica cell cultures. Both (S)-chelanthifoline synthase and (S)-stylopine synthase are cytochrome P-450 monooxygenases requiring NADPH and molecular oxygen. NADH cannot substitute NADPH. Simultaneous addition of NADH, FAD or FMN together with NADPH had a synergetic effect on enzyme activity.
4. (S)-stylopine + dioxygen + H+ => coptisine + hydrogen peroxide (EC 1.3.3.8)
   enzyme: (S)-stylopine oxidase [Coptis japonica], encoded by THBO. Note: The enzyme exists in two forms, a 150 kDa form and a 58 kDa form. The 58 kDa form is the predominant one present in Coptis cell cultures. Enzyme activity was detected for both forms. In addition to (S)-canadine oxidase (COX) characterized in Coptis, Berberis (S)-tetrahydroprotoberberine oxidase (STOX) can also convert (S)-canadine to berberine. The major differences between the two enzymes are that COX requires iron as a cofactor whereas STOX is a flavoenzyme, and that COX is substrate-specific. Only (S)-canadine was reported an effective substrate, whereas (S)-scoulerine and (S)-norreticuline are not.

Genes (8): BBE1, BBE, CYP719A5, CYP719A14, CYP719A3, CYP719A13, CYP719A2, THBO

Pathway name: coptisine biosynthesis

Identifier: PWY-8030
Pathway class: Isoquinoline and Benzylisoquinoline Alkaloid Biosynthesis
Linked pathways: (S)-reticuline -> (S)-reticuline biosynthesis I
Expected taxonomic range: Viridiplantae
References: PMID 29915609, 13710637, 11725963, 11833714, 21094631

Summary:
Coptisine is an isoquinoline alkaloid that was originally isolated from rhizome of Coptis japonica. It was later described from several other Coptis species, as well as from Papaver somniferum (opium poppy) [PMID 13710637] and Chelidonium majus (greater celandine). The dried rhizomes of Coptis chinensis have been widely used in traditional Chinese medicine for centuries for the purposes of heat clearing, dampness drying, fire draining, and detoxification. Over 100 patented drugs have been produced from Coptis chinensis in China. Coptisine has extensive pharmacological actions including antibacterial, hypoglycemic, anti-tumorigenic, and gastric-mucous membrane protection [PMID 16635741, 18330249, 17804078]. In addition, coptisine was reported to protect the gastricmucous membrane [PMID 11725963] and to exert antidepressant effects as a potent type A monoamine oxidase inhibitor [PMID 11833714]. The pathway leading to coptisine biosynthesis has not been fully characterized in coptisine-producing plants, although data from other plant species suggests a plausible pathway. Like many other benzylisoquinoline alkaloids, including the protoberberine, benzophenanthridine, and morphinan alkaloids, the pathway towards coptisine passes through the central intermediate (S)-reticuline (for its biosynthesis, see (S)-reticuline biosynthesis I). (S)-reticuline is converted to (S)-scoulerine by EC 1.21.3.3, reticuline oxidase, also known as berberine bridge enzyme, or BBE [PMID 8972604, 16728404]. The conversion of (S)-scoulerine to coptisine continues with the formation of two methylenedioxy bridges by EC 1.14.19.65, (S)-cheilanthifoline synthase (CFS) and EC 1.14.19.64, (S)-stylopine synthase (SPS), which are members of the CYP719 family, forming (S)-stylopine. CFS and SPS have been isolated from Eschscholzia californica [PMID 18854999, 21094631] and Argemone mexicana [PMID 21094631] and characterized. Curiously, in a recent publication reporting a comprehensive transcriptome study of Coptis chinensis and Coptis teeta no homologs for CFS and SPS were found [PMID 29915609]. Subsequent oxidation of (S)-stylopine by EC 1.3.3.8, tetrahydroberberine oxidase (STOX) yields coptisine, as has been demonstrated by expressing the enzyme from Coptis japonica in Eschscholzia californica.
